Curated chemical-gene interactions, Comparative Toxicogenomics Database
Organism: Mus musculus

The compound results in increased expression of protein:
- H2ax, Hmgb1, Il1b, Il6, Slc5a2, Tgfb1, Tnf (PMID 38884142)
- Cdkn1b, Cdkn2b (PMID 19139124)
- Neurog1, Sox2 (PMID 39720976)
- Pink1 (PMID 28673964)

The compound results in decreased expression of mRNA:
- Bad, Bax, Casp3, Ccn2, Smad7, Tgfb1, Timp3, Twist1, Zeb1, Zeb2 (PMID 21360571)
- Cyp1a1 (PMID 35124147)

The compound results in decreased expression of protein:
- Ccna2, Ccnb1, Cdk1, Cdkn1a (PMID 19139124)
- Gpx4, Slc7a11 (PMID 38884142)
- Cyp1a1 (PMID 35124147)
- Mcl1 (PMID 17595328)

The compound affects the localization of protein:
- Smad2, Smad3, Stat3 (PMID 21360571)
- Ahr (PMID 35124147)

The compound results in increased ubiquitination of protein:
- Prkn (PMID 28673964)

The compound results in decreased activity of protein:
- Tgfb1 (PMID 21360571)

Interactions in context:
- the compound inhibits the reaction [Diethylnitrosamine results in increased expression of AFP protein] (PMID 29859236)
- BCL2 protein results in decreased susceptibility to the compound (PMID 28673964)
- the compound inhibits the reaction [Diethylnitrosamine results in increased expression of CCND1 mRNA] (PMID 29859236)
- the compound inhibits the reaction [sodium arsenite results in increased expression of CDKN1A protein] (PMID 39720976)
- the compound promotes the reaction [Folic Acid inhibits the reaction [sodium arsenite results in increased expression of CDKN1A protein]] (PMID 39720976)
- the compound inhibits the reaction [2-(1'H-indole-3'-carbonyl)thiazole-4-carboxylic acid methyl ester results in increased expression of CYP1A1 mRNA] (PMID 35124147)
- the compound inhibits the reaction [2-(1'H-indole-3'-carbonyl)thiazole-4-carboxylic acid methyl ester results in increased expression of CYP1A1 protein] (PMID 35124147)
- the compound inhibits the reaction [beta-Naphthoflavone results in increased expression of CYP1A1 mRNA] (PMID 35124147)
- the compound inhibits the reaction [beta-Naphthoflavone results in increased expression of CYP1A1 protein] (PMID 35124147)
- the compound inhibits the reaction [Diethylnitrosamine results in increased activity of GPT protein] (PMID 29859236)
- empagliflozin inhibits the reaction [the compound results in decreased expression of GPX4 protein] (PMID 38884142)
- empagliflozin inhibits the reaction [the compound results in increased expression of H2AX protein] (PMID 38884142)
- empagliflozin inhibits the reaction [the compound results in increased expression of HMGB1 protein] (PMID 38884142)
- empagliflozin inhibits the reaction [the compound results in increased expression of IL1B protein] (PMID 38884142)
- empagliflozin inhibits the reaction [the compound results in increased expression of IL6 protein] (PMID 38884142)
- MCL1 protein affects the susceptibility to the compound (PMID 28673964)
- the compound inhibits the reaction [Diethylnitrosamine results in increased expression of MMP2 protein] (PMID 29859236)
- the compound inhibits the reaction [sodium arsenite results in decreased expression of NEUROG2 protein] (PMID 39720976)
- the compound promotes the reaction [Folic Acid inhibits the reaction [sodium arsenite results in decreased expression of NEUROG2 protein]] (PMID 39720976)
- the compound inhibits the reaction [Diethylnitrosamine results in decreased expression of NFKB1 protein] (PMID 29859236)
- PINK1 protein affects the susceptibility to the compound (PMID 28673964)
- PRKN protein affects the susceptibility to the compound (PMID 28673964)
- the compound inhibits the reaction [Diethylnitrosamine results in increased phosphorylation of RELA protein] (PMID 29859236)
- empagliflozin inhibits the reaction [the compound results in increased expression of SLC5A2 protein] (PMID 38884142)
- empagliflozin inhibits the reaction [the compound results in decreased expression of SLC7A11 protein] (PMID 38884142)
- the compound inhibits the reaction [TGFB1 protein results in increased phosphorylation of SMAD2 protein] (PMID 21360571)
- the compound inhibits the reaction [TGFB1 protein results in increased phosphorylation of SMAD3 protein] (PMID 21360571)
- the compound inhibits the reaction [Folic Acid inhibits the reaction [sodium arsenite results in decreased expression of SOX2 protein]] (PMID 39720976)
- the compound inhibits the reaction [sodium arsenite results in decreased expression of SOX2 protein] (PMID 39720976)
- empagliflozin inhibits the reaction [the compound results in increased expression of TGFB1 protein] (PMID 38884142)
- the compound inhibits the reaction [Diethylnitrosamine results in increased expression of TGFB1 protein] (PMID 29859236)
- empagliflozin inhibits the reaction [the compound results in increased expression of TNF protein] (PMID 38884142)
- the compound inhibits the reaction [Diethylnitrosamine results in increased expression of TNF protein] (PMID 29859236)
- the compound inhibits the reaction [Diethylnitrosamine results in increased expression of VEGFA protein] (PMID 29859236)

Effects on cell and tissue processes:
- empagliflozin inhibits the reaction [the compound results in increased apoptotic process], in Myocardium (PMID 38884142)
- PINK1 protein affects the reaction [the compound results in increased apoptotic process], in Embryo, Mammalian, Fibroblasts (PMID 28673964)
- PRKN protein affects the reaction [the compound results in increased apoptotic process], in Embryo, Mammalian, Fibroblasts (PMID 28673964)
- the compound inhibits the reaction [TGFB1 protein results in increased apoptotic process], in Liver, Hepatocytes, Cells, Cultured (PMID 21360571)
- the compound results in increased apoptotic process, in Precursor Cells, B-Lymphoid, Cell Line, Transformed (PMID 17595328)
- the compound results in increased apoptotic process, in Stomach, Tumor Cells, Cultured (PMID 19139124)
- the compound results in increased apoptotic process, in Embryo, Mammalian, Fibroblasts (PMID 28673964)
- the compound results in increased apoptotic process, in Myocardium (PMID 38884142)
- the compound results in decreased cell cycle, in Stomach, Tumor Cells, Cultured (PMID 19139124)
- the compound results in decreased cell population proliferation, in Stomach, Tumor Cells, Cultured (PMID 19139124)
- [the compound co-treated with 2-(1'H-indole-3'-carbonyl)thiazole-4-carboxylic acid methyl ester] results in decreased cellular metabolic process, in Liver, Cell Line, Tumor (PMID 35124147)
- [the compound co-treated with beta-Naphthoflavone] results in decreased cellular metabolic process, in Liver, Cell Line, Tumor (PMID 35124147)
- the compound results in decreased cellular metabolic process, in Liver, Cell Line, Tumor (PMID 35124147)
- empagliflozin inhibits the reaction [the compound results in increased collagen fibril organization], in Heart (PMID 38884142)
- the compound results in increased collagen fibril organization, in Heart (PMID 38884142)
- empagliflozin inhibits the reaction [[the compound results in increased DNA modification] which results in increased abundance of 8-Hydroxy-2'-Deoxyguanosine], in Heart (PMID 38884142)
- the compound results in increased DNA modification, in Heart (PMID 38884142)
- [the compound results in increased DNA modification] which results in increased abundance of 8-Hydroxy-2'-Deoxyguanosine, in Heart (PMID 38884142)
- PINK1 protein affects the reaction [the compound results in increased establishment of protein localization to mitochondrion], in Embryo, Mammalian, Fibroblasts (PMID 28673964)
- empagliflozin inhibits the reaction [[the compound affects iron ion homeostasis] which results in increased abundance of Iron], in Myocardium (PMID 38884142)
- the compound affects iron ion homeostasis, in Myocardium (PMID 38884142)
- [the compound affects iron ion homeostasis] which results in increased abundance of Iron, in Myocardium (PMID 38884142)
- empagliflozin inhibits the reaction [the compound results in increased macrophage migration], in Myocardium (PMID 38884142)
- the compound results in increased macrophage migration, in Myocardium (PMID 38884142)
- the compound results in decreased mitochondrial electron transport, cytochrome c to oxygen, in Mitochondria, Liver (PMID 29341879)
- the compound results in decreased mitochondrial electron transport, succinate to ubiquinone, in Mitochondria, Liver (PMID 29341879)
- the compound results in decreased mitochondrial electron transport, ubiquinol to cytochrome c, in Mitochondria, Liver (PMID 29341879)
- the compound results in increased negative regulation of proton-transporting ATP synthase activity, rotational mechanism, in Mitochondria, Liver (PMID 29341879)

Compound: Sorafenib (MeSH D000077157)
